Reaction: 1-18:1(9Z)-2-lysophosphatidylcholine + Triacylglycerol (16:1(9Z)/16:1(9Z)/16:1(9Z)) = Phosphatidylcholine(18:1(9Z)/16:1(9Z)) + 1,2-Diacyl-sn-glycerol (dihexadec-9-enoyl, n-C16:1)
Not balanced or not checked.
Compounds:
- 1-18:1(9Z)-2-lysophosphatidylcholine (MNXM1091652; biggM:1agpc181)
- Triacylglycerol (16:1(9Z)/16:1(9Z)/16:1(9Z)) (MNXM1094195; biggM:tag1619Z1619Z1619Z)
- Phosphatidylcholine(18:1(9Z)/16:1(9Z)) (MNXM1093764; biggM:pc1819Z1619Z)
- 1,2-Diacyl-sn-glycerol (dihexadec-9-enoyl, n-C16:1) (MNXM3774; biggM:12dgr161), C35H64O5, charge 0, SMILES CCCCCCC=CCCCCCCCC(=O)OCC(CO)OC(=O)CCCCCCCC=CCCCCCC

The same reaction in each source database:
- BiGG: 1-18:1(9Z)-2-lysophosphatidylcholine + Triacylglycerol (16:1(9Z)/16:1(9Z)/16:1(9Z)) = 1,2-Diacyl-sn-glycerol (dihexadec-9-enoyl, n-C16:1) + Phosphatidylcholine(18:1(9Z)/16:1(9Z))

Names: Phospholipid: diacylglycerol acyltransferase (16:1(9Z)/16:1(9Z)/16:1(9Z))

Source identifiers: BiGG PLDAGAT_HDE_HDE_HDE_PC_5_c
MetaNetX MNXR161376
